8-bromoguanosino-3',5'-cyclic monophosphorothioate
Mus musculus, Comparative Toxicogenomics Database, MeSH C083763

Interactions in context:
- 8-bromoguanosino-3',5'-cyclic monophosphorothioate analog inhibits the reaction [DEET results in increased activity of PEPD protein] (PMID 16167338)
- 8-bromoguanosino-3',5'-cyclic monophosphorothioate results in increased phosphorylation of and results in increased activity of PEPD protein (PMID 16167338)
